Relations of Homo sapiens CDHR5 in Comparative Toxicogenomics Database, through Pathway Commons

CDHR5 is affected by 2-palmitoylglycerol [PMID 37199045]; 4,4'-sulfonyldiphenol [PMID 31601247]; Arsenic [PMID 25304211]; aflatoxin B1 [PMID 19770486, 27153756]; benzo[a]pyrene [PMID 27901495]; bisphenol A [PMID 31601247]; bleomycin A5 [PMID 21040473]; cisplatin [PMID 27392435]; fulvestrant [PMID 31601247]; sunitinib [PMID 31533062]; triclosan [PMID 30510588]; urethane [PMID 28818685]; valproic acid [PMID 29154799].